# IRF2BP2
Organism: Homo sapiens

Complexes listed under this subunit:
1. IRF2, IRF2BP2 [PDB; PDB:8ytg]
2. VGLL4, IRF2BP2 [PDB; PDB:8ytf]
3. IRF2BP2-IRF2BP1-IRF2BPL complex: IRF2BP2, IRF2BP1, IRF2BPL [CORUM, hu.MAP3; PMID 21444724]